TNFRSF6B
Organism: Homo sapiens
Protein name: Tumor necrosis factor receptor superfamily member 6B

Receptors in cell-cell communication lists:
1. FASLG (Tumor necrosis factor ligand superfamily member 6): listed by HPMR (via LIANA); most lists have ligand and receptor the other way round
2. SIGLEC10 (Sialic acid-binding Ig-like lectin 10): listed by Cellinker (via LIANA)
3. TNFSF15 (Tumor necrosis factor ligand superfamily member 15): listed by HPMR (via LIANA); most lists have ligand and receptor the other way round